Ortholog: mycobactin polyketide synthetase MbtC
KEGG ortholog K04790
Symbol: mbtC

## Pathways
* Biosynthesis of siderophore group nonribosomal peptides (map01053)

## Functional classification
* KEGG Orthology (KO) > Brite Hierarchies > Protein families: metabolism > Lipid biosynthesis proteins
* KEGG Orthology (KO) > Brite Hierarchies > Protein families: metabolism > Polyketide biosynthesis proteins
* Lipid biosynthesis proteins > Polyketide synthase > Component type
* Polyketide biosynthesis proteins > Nonribosomal peptide synthetase (NRPS) > Nonlinear NRPS > Mycobactin synthetase

## Genes in model organisms
* Mycobacterium tuberculosis H37Rv: mbtC

## Cross-references
* COG: COG3321

## References
* Quadri LE et al. Identification of a Mycobacterium tuberculosis gene cluster encoding the biosynthetic enzymes for assembly of the virulence-conferring siderophore mycobactin. Chem Biol 5:631-45 (1998) PMID:9831524
